CAAX-protein geranylgeranyltransferase complex
Organism: Saccharomyces cerevisiae S288C
Source: CYC2008 curated catalogue

Subunits:
CDC43
RAM2

Method: Co-purification
References: PMID 1400380